Transcription and Activity of PGC-1A
PGC-1α: key regulator of mitochondrial biogenesis and cellular differentiation in metabolic and regenerative tissues. Lijuan Cao, et al. Cell Biosci. 2026;16(NA). PMC12853593, F2

Transcription and Activity of PGC-1α. A PGC-1α Isoform Structure and Transcriptional Origin: Transcription from an upstream alternative promoter (AP) of the PGC-1α gene leads to the inclusion of new exons 1b or 1b’ (e1b, e1b’). These encode two distinct N-termini (aa sequence in pink and light pink) that differ from the canonical exon 1a (e1a; aa sequence in green), which follows the proximal promoter (PP). An additional promoter located in intron 2 (LP) regulates expression of a variant in human liver, which includes the novel exon 1L (e1L). A set of brain-specific PGC-1α isoforms are expressed under the control of a promoter region (BP) located 587 kb upstream of e1a. B Regulation of PGC-1α Transcription: The PGC-1α promoter contains binding sites for transcription factors such as myocyte enhancer factor 2 (MEF2), forkhead box class-O (FOXO1), activating transcription factor 2 (ATF2), and cAMP response element-binding protein (CREB), all of which enhance PGC-1α transcription. These factors are modulated by various signaling pathways: insulin activates Akt, leading to cytoplasmic sequestration and inhibition of FOXO1; cytokines and exercise activate p38-mitogen-activated protein kinase (p38-MAPK), which phosphorylates and activates MEF2 and ATF2; exercise also stimulates Ca2⁺ signaling, inducing CREB and MEF2-mediated PGC-1α transcription via calmodulin-dependent protein kinase IV (CaMKIV) and calcineurin A (CnA); and cold activates β3-adrenergic receptors (β3-AR) in muscle and brown fat, leading to protein kinase A (PKA)-mediated activation of CREB. IRS: insulin response sequence; GLGN-R: glucagon receptor; P: phosphate; CRE: cAMP response element. C Post-Translational Modifications of PGC-1α: p38-MAPK, AKT, GSK3β, and PKA phosphorylate PGC-1α, enhancing its transcriptional activity and mitochondrial biogenesis. E3 ubiquitin ligases, such as the Skp1/Cullin/F-box-cell division control 4 complex (SCF), ubiquitinate PGC-1α, targeting it for proteasomal degradation. PRMT1-mediated arginine methylation modulates PGC-1α’s coactivator recruitment, affecting gluconeogenic gene expression. Nutrient-sensitive O-GlcNAc transferase (OGT) modifies PGC-1α, linking cellular glucose levels to its transcriptional output. GCN5 acetylates PGC-1α at multiple lysine residues, reducing its interaction with transcription factors and suppressing its transcriptional activity. The NAD+-dependent deacetylase SIRT1 reverses GCN5-mediated acetylation, restoring PGC-1α activity during fasting or exercise to promote mitochondrial biogenesis and oxidative metabolism. D Cell Metabolism Regulated by PGC-1α: PGC-1α functions as a transcriptional coactivator by interacting with multiple nuclear receptors and transcription factors, including PPARs, ERRs, NRFs, FOXO1, HNF4α, and GR. Through these interactions, PGC-1α orchestrates diverse cellular metabolic processes and physiological adaptations

Automatic matches of the figure's words to Homo sapiens gene names (unchecked): PPARGC1A, ATF2, FOXO1, IRS2, IRS1, PRMT1, SIRT1, ACE, MYC, HNF4A
